ABL1 (c-abl oncogene 1, non-receptor tyrosine kinase)
Signalling relations curated in SPIKE. Organism: Homo sapiens.

- Member of: RTKs (family); BRCA1-ABL1 (complex)
- Upstream: ATM activates (+) ABL1 by phosphorylation [Baskaran 1997, PMID 9168116] [Shaul 2005, PMID 15686624]
- Upstream: MIR203A inhibits (-) ABL1. Luciferase activity assay [Bueno 2008, PMID 18538733] [Colicelli 2010, PMID 20841568]
- Upstream: PI(4,5)P2 inhibits (-) ABL1 by physical interaction [Plattner 2004, PMID 14993293]
- Upstream: Src kinases activates (+) ABL1 by phosphorylation [Meyn 2006, PMID 16912036] [Colicelli 2010, PMID 20841568]
- Upstream: MIR196/F inhibits (-) ABL1 by mrna stability [Colicelli 2010, PMID 20841568]
- Upstream: 14-3-3 inhibits (-) ABL1 by physical interaction [Yoshida 2005, PMID 15696159]
- Upstream: PAK2 activates (+) ABL1 by physical interaction [Colicelli 2010, PMID 20841568] [Roig 2000, PMID 11121037]
- Upstream: ERCC6 activates (+) ABL1 by physical interaction [Imam 2007, PMID 17626041] [Colicelli 2010, PMID 20841568]
- Upstream: RIN1 activates (+) ABL1 by physical interaction [Hu 2005, PMID 15886098] [Colicelli 2010, PMID 20841568]
- Upstream: PSTPIP1 inhibits (-) ABL1 by physical interaction [Colicelli 2010, PMID 20841568] [Cong 2000, PMID 11163214]
- Upstream: SRC activates (+) ABL1 by phosphorylation [Tanis 2003, PMID 12748290] [Colicelli 2010, PMID 20841568]
- Upstream: HCK activates (+) ABL1 by phosphorylation [Chen 2008, PMID 18775435] [Colicelli 2010, PMID 20841568]
- Upstream: ABL1 activates (+) ABL1 by phosphorylation [Colicelli 2010, PMID 20841568] [Chen 2008, PMID 18775435] [Tanis 2003, PMID 12748290]
- Upstream: PRKDC activates (+) ABL1 by phosphorylation [Kharbanda 1997, PMID 9109492] [Shrivastav 2008, PMID 18157161]
- Upstream: BRCA1 inhibits (-) ABL1 by physical interaction [Yang 2003, PMID 12919958]
- Downstream: ABL1 activates (+) TP73 by phosphorylation [Colicelli 2010, PMID 20841568] [White 1999, PMID 10391235] [Yuan 1999, PMID 10391251] [Shaul 2005, PMID 15686624]
- Downstream: ABL1 inhibits (-) DNA-PK by phosphorylation, acting on PRKDC [Shaul 2005, PMID 15686624] [Yuan 1997, PMID 9295282] [Kharbanda 1997, PMID 9109492]
- Downstream: ABL1 activates (+) STAT1 by transcription regulation [Colicelli 2010, PMID 20841568] [Youlyouz-Marfak 2008, PMID 17992189] [Ilaria 1996, PMID 8940193]
- Downstream: ABL1 activates (+) TOP1 by transcription regulation [Colicelli 2010, PMID 20841568] [Yu 2004, PMID 15448168]
- Downstream: ABL1 activates (+) WASL by phosphorylation [Colicelli 2010, PMID 20841568] [ 0, PMID 16199863]
- Downstream: ABL1 inhibits (-) YTHDC1 by phosphorylation [Colicelli 2010, PMID 20841568] [Rafalska 2004, PMID 15175272]
- Downstream: ABL1 activates (+) ZDHHC16 by phosphorylation [Li 2002, PMID 12021275] [Colicelli 2010, PMID 20841568]
- Downstream: ABL1 inhibits (-) WRN by phosphorylation [Colicelli 2010, PMID 20841568] [Cheng 2003, PMID 12944467]
- Downstream: ABL1 inhibits (-) PDGFR-beta by phosphorylation, acting on PDGFRB. Abl kinases not only are activated by PDGFR and promote PDGFR-mediated proliferation and migration,but also act in an intricate negative feedback loop to turn-off PDGFR-mediated chemotaxis. [Srinivasan 2009, PMID 19275932]
- Downstream: ABL1 inhibits (-) PDGFRB by phosphorylation. Abl kinases not only are activated by PDGFR and promote PDGFR-mediated proliferation and migration,but also act in an intricate negative feedback loop to turn-off PDGFR-mediated chemotaxis. [Srinivasan 2009, PMID 19275932]
- Downstream: ABL1 inhibits (-) TERT by phosphorylation [Kharbanda 2000, PMID 10837221] [Colicelli 2010, PMID 20841568]
- Downstream: ABL1 regulates (effect not stated) RB1. Extracted automatically from Kegg XML filespath:hsa04110
- Downstream: ABL1 regulates (effect not stated) RNAPIIo by phosphorylation, acting on POLR2B [Baskaran 1993, PMID 7504297]
- Downstream: ABL1 activates (+) MAP2K6 by physical interaction [Galan-Moya 2008, PMID 17893873]
- Downstream: ABL1 activates (+) the regulation of p38 by MAP2K6 by physical interaction, acting on MAP2K6 [Galan-Moya 2008, PMID 17893873]
- Downstream: ABL1 activates (+) DDB1-2-CUL4A by physical interaction, acting on CUL4A [Hannah 2009, PMID 19231300]
- Downstream: ABL1 activates (+) YAP1 by phosphorylation [Bitomsky 2009, PMID 19788416] [Colicelli 2010, PMID 20841568] [Levy 2008, PMID 18280240]
- Downstream: ABL1 activates (+) PRKCD by phosphorylation [Kharbanda 1997, PMID 9109492] [Colicelli 2010, PMID 20841568] [Lu 2007, PMID 17126298] [Lukosz 2009, PMID 19737086]
- Downstream: ABL1 activates (+) RAD51 by phosphorylation [Chen 1999, PMID 10212258]
- Downstream: ABL1 inhibits (-) PAK2 by phosphorylation [Roig 2000, PMID 11121037] [Colicelli 2010, PMID 20841568]
- Downstream: ABL1 regulates (effect not stated) OGDH by phosphorylation [Colicelli 2010, PMID 20841568] [Boyle 2007, PMID 17892306]
- Downstream: ABL1 inhibits (-) PSMA7 by phosphorylation [Liu 2006, PMID 16678104] [Colicelli 2010, PMID 20841568]
- Downstream: ABL1 regulates (effect not stated) POLR2A by phosphorylation [Colicelli 2010, PMID 20841568] [Baskaran 1993, PMID 7504297]
- Downstream: ABL1 activates (+) PRKD1 by phosphorylation [ 0, PMID 12637538] [Colicelli 2010, PMID 20841568]
- Downstream: ABL1 inhibits (-) PLCG1 by phosphorylation [Colicelli 2010, PMID 20841568] [Plattner 2003, PMID 12652307]
- Downstream: ABL1 regulates (effect not stated) PLSCR1 by phosphorylation [Colicelli 2010, PMID 20841568] [Sun 2001, PMID 11390389]
- Downstream: ABL1 activates (+) PDGFRB by phosphorylation [Colicelli 2010, PMID 20841568] [Plattner 2004, PMID 14993293]
- Downstream: ABL1 regulates (effect not stated) PIK3AP1 by phosphorylation [Colicelli 2010, PMID 20841568] [ 0, PMID 15893754]
- Downstream: ABL1 inhibits (-) MDM4 by phosphorylation [Zuckerman 2009, PMID 19075013] [Colicelli 2010, PMID 20841568]
- Downstream: ABL1 regulates (effect not stated) MSH5 by phosphorylation [Colicelli 2010, PMID 20841568] [Yi 2006, PMID 16397227]
- Downstream: ABL1 activates (+) NCOA3 by phosphorylation [ 0, PMID 18765637] [Colicelli 2010, PMID 20841568]
- Downstream: ABL1 activates (+) NEDD9 by phosphorylation [Colicelli 2010, PMID 20841568] [Law 1996, PMID 8668148]
- Downstream: ABL1 activates (+) NFKBIA by phosphorylation [Colicelli 2010, PMID 20841568] [Kawai 2002, PMID 12167702]
- Downstream: ABL1 activates (+) MUC1 by phosphorylation [Raina 2006, PMID 16888623] [Colicelli 2010, PMID 20841568]
- Downstream: ABL1 inhibits (-) MYOD1 by phosphorylation. Mice [ 0, PMID 12415271] [Colicelli 2010, PMID 20841568]
- Downstream: ABL1 regulates (effect not stated) NCK1 by phosphorylation [Miyoshi-Akiyama 2001, PMID 11494134] [Colicelli 2010, PMID 20841568]
- Downstream: ABL1 activates (+) HSPA1A by phosphorylation [Boyle 2007, PMID 17892306] [Colicelli 2010, PMID 20841568]
- Downstream: ABL1 activates (+) JAK2 by phosphorylation [Xie 2001, PMID 11593427] [Colicelli 2010, PMID 20841568]
- Downstream: ABL1 activates (+) JUN by phosphorylation [Colicelli 2010, PMID 20841568] [Barila 2000, PMID 10637231]
- Downstream: ABL1 regulates (effect not stated) INPPL1 by phosphorylation [Colicelli 2010, PMID 20841568] [ 0, PMID 16858728]
- Downstream: ABL1 activates (+) IRS1 by phosphorylation [ 0, PMID 12560071] [Colicelli 2010, PMID 20841568]
- Downstream: ABL1 activates (+) MAP3K1 by phosphorylation [Colicelli 2010, PMID 20841568] [Kharbanda 2000, PMID 10866655]
- Downstream: ABL1 regulates (effect not stated) MAPT by phosphorylation [Colicelli 2010, PMID 20841568] [Derkinderen 2005, PMID 16014719]
- Downstream: ABL1 regulates (effect not stated) LGALS3 by phosphorylation [ 0, PMID 20600357] [Colicelli 2010, PMID 20841568]
- Downstream: ABL1 inhibits (-) LASP1 by phosphorylation [Lin 2004, PMID 15138294] [Colicelli 2010, PMID 20841568]
- Downstream: ABL1 inhibits (-) MDM2 by phosphorylation [Colicelli 2010, PMID 20841568] [Dias 2006, PMID 16702947]
- Downstream: ABL1 inhibits (-) ERCC3 by phosphorylation [ 0, PMID 9874796] [Colicelli 2010, PMID 20841568]
- Downstream: ABL1 regulates (effect not stated) ERCC6 by phosphorylation [Colicelli 2010, PMID 20841568] [Imam 2007, PMID 17626041]
- Downstream: ABL1 activates (+) ESR1 by phosphorylation [Colicelli 2010, PMID 20841568] [He 2010, PMID 20101225]
- Downstream: ABL1 activates (+) RACK1 by phosphorylation [Colicelli 2010, PMID 20841568] [ 0, PMID 19423701]
- Downstream: ABL1 activates (+) GPX1 by phosphorylation [Cao 2003, PMID 12893824] [Colicelli 2010, PMID 20841568]
- Downstream: ABL1 inhibits (-) GRB2 by phosphorylation [Li 2001, PMID 11726515] [Colicelli 2010, PMID 20841568]
- Downstream: ABL1 activates (+) HCLS1 by phosphorylation [Huang 2008, PMID 18305217] [Colicelli 2010, PMID 20841568]
- Downstream: ABL1 activates (+) ARHGAP35 by phosphorylation. Mice [Colicelli 2010, PMID 20841568] [ 0, PMID 15084284]
- Downstream: ABL1 regulates (effect not stated) ENAH by phosphorylation [ 0, PMID 12672821] [Colicelli 2010, PMID 20841568]
- Downstream: ABL1 activates (+) EGFR by phosphorylation [Tanos 2006, PMID 16943190] [Colicelli 2010, PMID 20841568]
- Downstream: ABL1 activates (+) DNM2 by phosphorylation [ 0, PMID 19833721] [Colicelli 2010, PMID 20841568]
- Downstream: ABL1 inhibits (-) DDB2 by phosphorylation [Cong 2002, PMID 12107171] [Colicelli 2010, PMID 20841568]
- Downstream: ABL1 activates (+) CTTN by phosphorylation. Mice [Boyle 2007, PMID 17306540] [Colicelli 2010, PMID 20841568]
- Downstream: ABL1 regulates (effect not stated) ENO1 by phosphorylation [Colicelli 2010, PMID 20841568] [ 0, PMID 6330085]
- Downstream: ABL1 regulates (effect not stated) EPHB2 by phosphorylation [Yu 2001, PMID 11494128] [Colicelli 2010, PMID 20841568]
- Downstream: ABL1 activates (+) CD19 by phosphorylation [Colicelli 2010, PMID 20841568] [Zipfel 2000, PMID 11120811]
- Downstream: ABL1 regulates (effect not stated) CBL by phosphorylation [Colicelli 2010, PMID 20841568] [Grossmann 2004, PMID 15556646]
- Downstream: ABL1 activates (+) CHRNB1 by phosphorylation [Colicelli 2010, PMID 20841568] [ 0, PMID 15340048]
- Downstream: ABL1 regulates (effect not stated) CDV3 by phosphorylation. Mice [Colicelli 2010, PMID 20841568] [ 0, PMID 12606058]
- Downstream: ABL1 activates (+) CAV1 by phosphorylation [Colicelli 2010, PMID 20841568] [ 0, PMID 12531427]
- Downstream: ABL1 inhibits (-) CRK by phosphorylation [Colicelli 2010, PMID 20841568] [ 0, PMID 8194526]
- Downstream: ABL1 inhibits (-) CRKL by phosphorylation [Colicelli 2010, PMID 20841568] [ 0, PMID 9710592]
- Downstream: ABL1 inhibits (-) CTNNB1 by phosphorylation [Colicelli 2010, PMID 20841568] [ 0, PMID 16099633]
- Downstream: ABL1 regulates (effect not stated) CTNND1 by phosphorylation [Lu 2002, PMID 11891774] [Colicelli 2010, PMID 20841568]
- Downstream: ABL1 activates (+) WASF2 by phosphorylation [ 0, PMID 15657136] [Colicelli 2010, PMID 20841568]
- Downstream: ABL1 regulates (effect not stated) TUBB by phosphorylation [Boyle 2007, PMID 17892306] [Colicelli 2010, PMID 20841568]
- Downstream: ABL1 activates (+) WASF3 by phosphorylation [Colicelli 2010, PMID 20841568] [ 0, PMID 17623672]
- Downstream: ABL1 activates (+) TRIP10 by phosphorylation [Colicelli 2010, PMID 20841568] [ 0, PMID 19631450]
- Downstream: ABL1 activates (+) SYNJ2 by phosphorylation [Colicelli 2010, PMID 20841568] [ 0, PMID 15659545]
- Downstream: ABL1 regulates (effect not stated) TUBA4A by phosphorylation [Boyle 2007, PMID 17892306] [Colicelli 2010, PMID 20841568]
- Downstream: ABL1 activates (+) TUB by phosphorylation [Colicelli 2010, PMID 20841568] [Kapeller 1999, PMID 10455176]
- Downstream: ABL1 activates (+) STAT5B by phosphorylation [Ilaria 1996, PMID 8940193] [Colicelli 2010, PMID 20841568]
- Downstream: ABL1 regulates (effect not stated) STXBP1 by phosphorylation [Boyle 2007, PMID 17892306] [Colicelli 2010, PMID 20841568]
- Downstream: ABL1 activates (+) STAT6 by phosphorylation [Ilaria 1996, PMID 8940193] [Colicelli 2010, PMID 20841568]
- Downstream: ABL1 activates (+) STAT5A by phosphorylation [Colicelli 2010, PMID 20841568] [Ilaria 1996, PMID 8940193]
- Downstream: ABL1 activates (+) STAT3 by phosphorylation [Colicelli 2010, PMID 20841568] [Ilaria 1996, PMID 8940193]
- Downstream: ABL1 activates (+) SOS1 by phosphorylation [Sini 2004, PMID 15039778] [Colicelli 2010, PMID 20841568]
- Downstream: ABL1 activates (+) SORBS3 by phosphorylation. Mice [Colicelli 2010, PMID 20841568] [Mitsushima 2006, PMID 16831423]
- Downstream: ABL1 activates (+) SORBS2 by phosphorylation [Wang 1997, PMID 9211900] [Colicelli 2010, PMID 20841568]
- Downstream: ABL1 regulates (effect not stated) SORBS1 by phosphorylation. Mice [ 0, PMID 19891780] [Colicelli 2010, PMID 20841568]
- Downstream: ABL1 regulates (effect not stated) SHE by phosphorylation [Oda 1997, PMID 9315092] [Colicelli 2010, PMID 20841568]
- Downstream: ABL1 activates (+) CTNNB1 by phosphorylation. targeting of phospho-Y489-beta-catenin to the nucleus [Colicelli 2010, PMID 20841568] [ 0, PMID 17618275]
- Downstream: ABL1 activates (+) SHC1 by phosphorylation [Pelicci 1992, PMID 1623525] [Colicelli 2010, PMID 20841568]
- Downstream: ABL1 inhibits (-) ROBO1 by phosphorylation [ 0, PMID 17618275] [Colicelli 2010, PMID 20841568]
- Downstream: ABL1 regulates (effect not stated) SHD by phosphorylation [Colicelli 2010, PMID 20841568] [Oda 1997, PMID 9315092]
- Downstream: ABL1 activates (+) RAPH1 by phosphorylation [Michael 2010, PMID 20417104] [Colicelli 2010, PMID 20841568]
- Downstream: ABL1 inhibits (-) RB1 by phosphorylation [Colicelli 2010, PMID 20841568] [Nagano 2006, PMID 16158058]
- Downstream: ABL1 activates (+) RAD52 by phosphorylation [Kitao 2002, PMID 12379650] [Colicelli 2010, PMID 20841568]
- Downstream: ABL1 inhibits (-) RAD51 by phosphorylation [Colicelli 2010, PMID 20841568] [ 0, PMID 9461559]
- Downstream: ABL1 inhibits (-) RAD9A by phosphorylation [Colicelli 2010, PMID 20841568] [Yoshida 2002, PMID 11971963]
- Downstream: ABL1 activates (+) PXN by phosphorylation [ 0, PMID 11695992] [Colicelli 2010, PMID 20841568]
- Downstream: ABL1 activates (+) RAPGEF1 by phosphorylation [Colicelli 2010, PMID 20841568] [ 0, PMID 20581864]
- Downstream: ABL1 activates (+) RAN by phosphorylation [Colicelli 2010, PMID 20841568] [Daniel 2001, PMID 11420673]
- Downstream: ABL1 regulates (effect not stated) PTPN11 by phosphorylation [ 0, PMID 8195176] [Colicelli 2010, PMID 20841568]
- Downstream: ABL1 activates (+) PTPN6 by phosphorylation [Kharbanda 1996, PMID 8692915] [Colicelli 2010, PMID 20841568]
- Downstream: ABL1 activates (+) PSTPIP1 by phosphorylation [Colicelli 2010, PMID 20841568] [Cong 2000, PMID 11163214]
- Downstream: ABL1 activates (+) CASP9 by phosphorylation [Colicelli 2010, PMID 20841568] [Raina 2005, PMID 15657060]
- Downstream: ABL1 activates (+) CAT by phosphorylation [Cao 2003, PMID 12777400] [Colicelli 2010, PMID 20841568]
- Downstream: ABL1 regulates (effect not stated) ANXA1 by phosphorylation [Colicelli 2010, PMID 20841568] [ 0, PMID 2457390]
- Downstream: ABL1 activates (+) APBB1 by phosphorylation [ 0, PMID 15031292] [Colicelli 2010, PMID 20841568]
- Downstream: ABL1 activates (+) APP by phosphorylation [Colicelli 2010, PMID 20841568] [Zambrano 2001, PMID 11279131]
- Downstream: ABL1 regulates (effect not stated) BCAR1 by phosphorylation [ 0, PMID 7780740] [Colicelli 2010, PMID 20841568]
- Downstream: ABL1 activates (+) BCR by phosphorylation [ 0, PMID 8112292] [Colicelli 2010, PMID 20841568]
- Downstream: ABL1 inhibits (-) BCR by phosphorylation [ 0, PMID 8622703] [Colicelli 2010, PMID 20841568]
- Downstream: ABL1 inhibits (-) BTK by phosphorylation [Colicelli 2010, PMID 20841568] [Backesjo 2002, PMID 12445832]
- Downstream: ABL1 activates (+) CDK5 by phosphorylation [Colicelli 2010, PMID 20841568] [Zukerberg 2000, PMID 10896159]
- Downstream: ABL1 activates (+) ABL2 by phosphorylation [Colicelli 2010, PMID 20841568] [Cao 2005, PMID 15735735]
- Downstream: ABL1 activates (+) ABI1 by phosphorylation [Xiong 2008, PMID 18328268] [Colicelli 2010, PMID 20841568]
- Downstream: ABL1 activates (+) ABL1 by phosphorylation [Colicelli 2010, PMID 20841568] [Chen 2008, PMID 18775435] [Tanis 2003, PMID 12748290]
- Interacts with: SYNJ2 [PMID 17474147]; RTL8C [PMID 17474147]; WASF1 [PMID 10970852]; GNS [PMID 17474147]; SFN (Y2H) [PMID 17145710]; NFS1 [PMID 17474147]; RAPGEF1 [PMID 17474147]; GRB2 (IP) [PMID 16713569, 17474147]; FYB1 [PMID 17474147]; FYN [PMID 17474147]; SLC24A1 [PMID 17474147]; XRCC6 (IP) [PMID 16713569]; GABBR1 [PMID 17474147]; GAD1 [PMID 17474147]; DLGAP1 [PMID 17474147]; DLGAP2 [PMID 17474147]; MED14 [PMID 17474147]; GSTZ1 [PMID 17474147]; KMT2B [PMID 17474147]; GTF3A [PMID 17474147]; HEXA [PMID 17474147]; HCK [PMID 10849448]; ADAM15 [PMID 11741929]; BCL2L1 (IP) [PMID 16631755]; HCN2 [PMID 17474147]
- Interacts with: MED25 [PMID 19290556]; ASAP1 [PMID 17474147]; PAX3 [PMID 17474147]; SF3B4 [PMID 17474147]; HNRNPR [PMID 17474147]; ATM (Y2H) [PMID 17145710]; AIRE [PMID 17474147]; NOTCH3 [PMID 17474147]; SLC22A3 [PMID 17474147]; OGN [PMID 17474147]; ORC1 [PMID 17474147]; P2RX7 [PMID 17474147]; SNX8 [PMID 17474147]; SNX12 [PMID 17474147]; MUC1 [PMID 16888623]; SP1 [PMID 17474147]; SOS2 [PMID 17474147]; AHSG [PMID 17474147]; G3BP2 [PMID 17474147]; FLNA [PMID 17474147]; FLNC [PMID 17474147]; AKAP6 [PMID 17474147]; FOXF2 [PMID 17474147]; CDKL5 [PMID 17474147]; DENND2B (Y2H) [PMID 17145710]
- Interacts with: NCK1 [PMID 7926767, 11494134, 17474147, 20841568]; SRC (IP) [PMID 17318191]; ABR [PMID 17474147]; SPRR2A [PMID 18155796]; GTF2IRD1 [PMID 17474147]; RIN1 (Y2H) [PMID 15886098, 17145710]; ACAP1 [PMID 17474147]; SNX17 [PMID 17474147]; ARHGEF11 [PMID 17474147]; NCKIPSD [PMID 17474147]; SHANK3 [PMID 17474147]; HCN4 [PMID 17474147]; TERF1 (Y2H) [PMID 17145710]; F2RL2 [PMID 17474147]; CKAP5 [PMID 17474147]; TP73 [PMID 10391250, 10391251]; MIA2 [PMID 17474147]; MKI67 [PMID 17474147]; SORBS3 (IP) [PMID 16831423]; TMPO [PMID 17474147]; TP53 (IP) [PMID 16713569]; NKX2-1 [PMID 17474147]; NELFB [PMID 17474147]; MAVS (IP) [PMID 19914245]; NEK8 [PMID 17474147]
- Interacts with: PRX [PMID 17474147]; SELENON [PMID 17474147]; RTN4 [PMID 17474147]; TRIM39 [PMID 17474147]; SUV39H2 [PMID 17474147]; MEPE [PMID 17474147]; ABI1 (Y2H) [PMID 17101133, 17145710]; PCDHA7 [PMID 17474147]; DUSP15 [PMID 17474147]; KIFC2 [PMID 17474147]; TULP4 [PMID 17474147]; OSBPL5 [PMID 17474147]; DLGAP3 [PMID 17474147]; ERBB4 [PMID 16273093]; ERBB3 [PMID 16273093]; ERBB2 [PMID 16273093]; EPS15 [PMID 17474147]; EP300 [PMID 16648821]; NFASC [PMID 17474147]; VPREB1 [PMID 17474147]; CNTFR [PMID 17474147]; CD2AP [PMID 17474147]; CRK (IP) [PMID 7926767, 16713569, 17474147, 20841568]; CRKL [PMID 8083188, 20841568]; CTNNB1 (IP) [PMID 17318191]
- Interacts with: LIG3 [PMID 17474147]; PRICKLE3 [PMID 17474147]; LRP2 [PMID 17474147]; LTBP2 [PMID 17474147]; DLX4 [PMID 17474147]; DNM2 [PMID 17474147]; DNASE1L2 [PMID 17474147]; DNM1 [PMID 17474147]; DOCK3 [PMID 17474147]; EFNA5 [PMID 17474147]; CELSR3 [PMID 17474147]; EGFR (Y2H) [PMID 12648464, 16273093]; DDX41 [PMID 17474147]; CHRD [PMID 17474147]; CYP4F2 [PMID 17474147]; RGS20 [PMID 17474147]; GRIP2 [PMID 17474147]; SNX3 [PMID 17474147]; TGOLN2 [PMID 17474147]; TSKS [PMID 17474147]; SORBS1 (Y2H) [PMID 17145710]; NPVF [PMID 17474147]; YAP1 (IP) [PMID 18280240]; CUL7 [PMID 17474147]; CNTNAP1 [PMID 17474147]
- Interacts with: SEMA7A [PMID 17474147]; PPP3CA [PMID 17474147]; RIMS1 [PMID 17474147]; VPS13A [PMID 17474147]; EPB41L3 [PMID 17474147]; PDIA2 [PMID 17474147]; PRKCD (IP) [PMID 16631755]; NXPH3 [PMID 17474147]; GPR45 [PMID 17474147]; NBEA [PMID 17474147]; BRPF3 [PMID 17474147]; NCKAP5 [PMID 17474147]; HOXC8 [PMID 17474147]; PLCG1 [PMID 17474147]; PKD1 [PMID 17474147]; PIK3R1 [PMID 17474147]; YWHAB (Y2H) [PMID 17145710]; ZAP70 [PMID 7760813]; YWHAH (Y2H) [PMID 17145710]; YWHAZ (Y2H) [PMID 17145710]; YWHAE (Y2H) [PMID 17145710]; YWHAG (Y2H) [PMID 17145710]; BAZ2A [PMID 17474147]; MAP4K1 [PMID 17474147]; GSX2 [PMID 17474147]
- Interacts with: CENPA [PMID 17474147]; POLD1 [PMID 17474147]; WNK2 [PMID 17474147]; SCARF2 [PMID 17474147]; RAD51 [PMID 19427856]; ASB16 [PMID 17474147]; PXN (IP) [PMID 16713569]; PTPN4 [PMID 17474147]; PTPN1 [PMID 16537444]; FAM110A [PMID 17474147]; RIN3 [PMID 17474147]; ABI2 (IP) [PMID 17101133]; APOL5 [PMID 17474147]; DLGAP4 [PMID 17474147]; RPP38 [PMID 17474147]; ZDHHC16 [PMID 12021275, 20841568]; DKKL1 [PMID 17474147]; DNM3 [PMID 17474147]; CAST [PMID 17474147]; EFS [PMID 17474147]; C6 [PMID 17474147]; BMP8B [PMID 17474147]; BRCA2 [PMID 17474147]; LRBA [PMID 17474147]; CDC27 [PMID 17474147]
- Interacts with: CCKBR [PMID 17474147]; CBL (IP) [PMID 15556646, 16713569]; UHMK1 [PMID 17474147]